Pathway: glycerol degradation via glycerol kinase pathway
Organism: Alteromonas mediterranea (strain DSM 17117 / CIP 110805 / LMG 28347 / Deep ecotype)

Class: Polyol metabolism

Sub-pathway: sn-glycerol 3-phosphate from glycerol
Step 1 of 1: Glycerol kinase, gene glpK (MADE_1001185), UniProt B4S2H6, EC 2.7.1.30
  glycerol + ATP = sn-glycerol 3-phosphate + ADP + H(+) [RHEA:21644]
  Regulation: Inhibited by fructose 1,6-bisphosphate (FBP).
  Function: Key enzyme in the regulation of glycerol uptake and metabolism. Catalyzes the phosphorylation of glycerol to yield sn-glycerol 3-phosphate.
  Evidence for the pathway: by sequence model
